Organism: Pseudomonas aeruginosa PAO1
Location: Cytoplasmic Membrane
General function: transmembrane transport

Protein: probable major facilitator superfamily (MFS) transporter probable MFS transporter (PA1626)